One subsystem of OptFlux repository model iYali4, a genome-scale metabolic model of Yarrowia lipolytica CLIB122: 3 reactions and 12 genes.

reaction | equation | compartment | EC | gene rule | PMID
formaldehyde dehydrogenase | NAD_C21H27N7O14P2 + formaldehyde_CH2O + glutathione_C10H17N3O6S → H+_p+1 + NADH_C21H29N7O14P2 + S-formylglutathione_C11H17N3O7S | cytoplasm | 1.1.1.284 | YALI0F09603g | -
S-formylglutathione hydralase | H2O_H2O + S-formylglutathione_C11H17N3O7S ⇌ H+_p+1 + formate_CH2O2 + glutathione_C10H17N3O6S | cytoplasm | 3.1.2.12 | YALI0C20405g | -
formate dehydrogenase | formate_CH2O2 + NAD_C21H27N7O14P2 → carbon dioxide_CO2 + NADH_C21H29N7O14P2 | cytoplasm | 1.2.1.2 | YALI0A12353g or YALI0B19976g or YALI0B22506g or YALI0C08074g or YALI0C14344g or YALI0E14256g or YALI0E15840g or YALI0F13937g or YALI0F15983g or YALI0F28765g | -

Subsystem: Methane metabolism